Organism: Arabidopsis thaliana
Source: PlantRegMap (part 1 of 2)

Targets (900):
- AT1G01225, NC domain-containing protein-like protein: ChIP-seq (seedling)
- CNX3 (AT1G01290), cofactor of nitrate reductase and xanthine dehydrogenase 3: ChIP-seq (seedling)
- AN (AT1G01510), NAD(P)-binding Rossmann-fold superfamily protein: ChIP-seq (seedling)
- KEA1 (AT1G01790), K+ efflux antiporter 1: ChIP-seq (seedling)
- VAD1 (AT1G02120), GRAM domain family protein: ChIP-seq (seedling)
- AT1G02260, Divalent ion symporter: ChIP-seq (seedling)
- GPAT2 (AT1G02390), glycerol-3-phosphate acyltransferase 2: ChIP-seq (seedling)
- AT1G02475, Polyketide cyclase/dehydrase and lipid transport superfamily protein: ChIP-seq (seedling)
- IMPA-6 (AT1G02690), importin alpha isoform 6: ChIP-seq (seedling)
- GSTF6 (AT1G02930), glutathione S-transferase 6: ChIP-seq (seedling)
- AT1G02990, uncharacterized protein: ChIP-seq (seedling)
- AT1G03022: ChIP-seq (seedling)
- ATDUF1 (AT1G03300), agenet domain protein (DOMAIN OF UNKNOWN FUNCTION 724 1): ChIP-seq (seedling)
- DBE1 (AT1G03310), debranching enzyme 1: ChIP-seq (seedling)
- AT1G03340, uncharacterized protein: ChIP-seq (seedling)
- NAF1 (AT1G03530), nuclear assembly factor 1: ChIP-seq (seedling)
- AT1G03540, Pentatricopeptide repeat (PPR-like) superfamily protein: ChIP-seq (seedling)
- GBF4 (AT1G03970), G-box binding factor 4: ChIP-seq (seedling)
- AT1G04300, TRAF-like superfamily protein: ChIP-seq (seedling)
- PDIL2-2 (AT1G04980), PDI-like 2-2: ChIP-seq (seedling)
- AT1G05120, Helicase protein with RING/U-box domain-containing protein: ChIP-seq (seedling)
- AT1G05400, uncharacterized protein: ChIP-seq (seedling)
- AT1G05910, cell division cycle protein 48-related / CDC48-like protein: ChIP-seq (seedling)
- CAT9 (AT1G05940), cationic amino acid transporter 9: ChIP-seq (seedling)
- AT1G06135, uncharacterized protein: ChIP-seq (seedling)
- AT1G06360, Fatty acid desaturase family protein: ChIP-seq (seedling)
- AT1G06550, ATP-dependent caseinolytic (Clp) protease/crotonase family protein: ChIP-seq (seedling)
- AT1G06560, NOL1/NOP2/sun family protein: ChIP-seq (seedling)
- AT1G06890, nodulin MtN21 /EamA-like transporter family protein: ChIP-seq (seedling)
- AT1G07119, ncRNA: ChIP-seq (seedling)
- AT1G07160, Protein phosphatase 2C family protein: ChIP-seq (seedling)
- AT1G07310, Calcium-dependent lipid-binding (CaLB domain) family protein: ChIP-seq (seedling)
- AT1G07560, Leucine-rich repeat protein kinase family protein: ChIP-seq (seedling)
- MT1C (AT1G07610), metallothionein 1C: ChIP-seq (seedling)
- AT1G07830, ribosomal protein L29 family protein: ChIP-seq (seedling)
- AT1G08210, Eukaryotic aspartyl protease family protein: ChIP-seq (seedling)
- EDR1 (AT1G08720), Protein kinase superfamily protein: ChIP-seq (seedling)
- VAP27-2 (AT1G08820), vamp/synaptobrevin-associated protein 27-2: ChIP-seq (seedling)
- AT1G09010, glycoside hydrolase family 2 protein: ChIP-seq (seedling)
- AT1G09130, ATP-dependent caseinolytic (Clp) protease/crotonase family protein: ChIP-seq (seedling)
- AT1G09500, NAD(P)-binding Rossmann-fold superfamily protein: ChIP-seq (seedling)
- AT1G09660, RNA-binding KH domain-containing protein: ChIP-seq (seedling)
- AT1G09740, Adenine nucleotide alpha hydrolases-like superfamily protein: ChIP-seq (seedling)
- AT1G10095, Protein prenylyltransferase superfamily protein: ChIP-seq (seedling)
- FRS11 (AT1G10240), FAR1-related sequence 11: ChIP-seq (seedling)
- GRP23 (AT1G10270), glutamine-rich protein 23: ChIP-seq (seedling)
- AT1G10417, RUN/FYVE domain protein: ChIP-seq (seedling)
- AT1G11050, Protein kinase superfamily protein: ChIP-seq (seedling)
- AT1G11630, Tetratricopeptide repeat (TPR)-like superfamily protein: ChIP-seq (seedling)
- RBP45B (AT1G11650), RNA-binding (RRM/RBD/RNP motifs) family protein: ChIP-seq (seedling)
- AT1G11785, uncharacterized protein: ChIP-seq (seedling)
- AT1G12300, Tetratricopeptide repeat (TPR)-like superfamily protein: ChIP-seq (seedling)
- HPR3 (AT1G12550), D-isomer specific 2-hydroxyacid dehydrogenase family protein: ChIP-seq (seedling)
- AT1G12830, nucleolin: ChIP-seq (seedling)
- GAPA-2 (AT1G12900), glyceraldehyde 3-phosphate dehydrogenase A subunit 2: ChIP-seq (seedling)
- ST4B (AT1G13420), sulfotransferase 4B: ChIP-seq (seedling)
- ST4C (AT1G13430), sulfotransferase 4C: ChIP-seq (seedling)
- bZIP58 (AT1G13600), basic leucine-zipper 58: ChIP-seq (seedling)
- QUL1 (AT1G13860), QUASIMODO2 LIKE 1: ChIP-seq (seedling)
- AT1G14060, GCK domain-containing protein: ChIP-seq (seedling)
- AT1G14500, Ankyrin repeat family protein: ChIP-seq (seedling)
- RDR1 (AT1G14790), RNA-dependent RNA polymerase 1: ChIP-seq (seedling)
- HMGA (AT1G14900), high mobility group A: ChIP-seq (seedling)
- AT1G15230, uncharacterized protein: ChIP-seq (seedling)
- AT1G15250, Zinc-binding ribosomal protein family protein: ChIP-seq (seedling)
- AT1G15260, LOW protein: ATP-dependent RNA helicase-like protein: ChIP-seq (seedling)
- PWP2 (AT1G15440), periodic tryptophan protein 2: ChIP-seq (seedling)
- AT1G15530, Concanavalin A-like lectin protein kinase family protein: ChIP-seq (seedling)
- CENP-C (AT1G15660), centromere protein C: ChIP-seq (seedling)
- ADAP (AT1G16060), ARIA-interacting double AP2 domain protein: ChIP-seq (seedling)
- AT1G16100, tRNA-Lys: ChIP-seq (seedling)
- WAKL6 (AT1G16110), wall associated kinase-like 6: ChIP-seq (seedling)
- RAD23A (AT1G16190), Rad23 UV excision repair protein family: ChIP-seq (seedling)
- ABA3 (AT1G16540), molybdenum cofactor sulfurase (LOS5) (ABA3): ChIP-seq (seedling)
- AT1G17510, uncharacterized protein: ChIP-seq (seedling)
- AT1G17520, Homeodomain-like/winged-helix DNA-binding family protein: ChIP-seq (seedling)
- TIM23-1 (AT1G17530), translocase of inner mitochondrial membrane 23: ChIP-seq (seedling)
- ABCG11 (AT1G17840), white-brown complex-like protein: ChIP-seq (seedling)
- AT1G17850, Rhodanese/Cell cycle control phosphatase superfamily protein: ChIP-seq (seedling)
- AT1G17860, Kunitz family trypsin and protease inhibitor protein: ChIP-seq (seedling)
- EGY3 (AT1G17870), ethylene-dependent gravitropism-deficient and yellow-green-like 3: ChIP-seq (seedling)
- AT1G18090, 5'-3' exonuclease family protein: ChIP-seq (seedling)
- AT1G18310, glycosyl hydrolase family 81 protein: ChIP-seq (seedling)
- AT1G18320, Mitochondrial import inner membrane translocase subunit Tim17/Tim22/Tim23 family protein: ChIP-seq (seedling)
- AT1G18415, ncRNA: ChIP-seq (seedling)
- AT1G18440, Peptidyl-tRNA hydrolase family protein: ChIP-seq (seedling)
- AT1G18980, RmlC-like cupins superfamily protein: ChIP-seq (seedling)
- GAMMA CA1 (AT1G19580), gamma carbonic anhydrase 1: ChIP-seq (seedling)
- ATTRX4 (AT1G19730), Thioredoxin superfamily protein: ChIP-seq (seedling)
- AT1G19740, ATP-dependent protease La (LON) domain protein: ChIP-seq (seedling)
- TUB5 (AT1G20010), tubulin beta-5 chain: ChIP-seq (seedling)
- EMB2719 (AT1G20200), PAM domain (PCI/PINT associated module) protein: ChIP-seq (seedling)
- AT1G20225, Thioredoxin superfamily protein: ChIP-seq (seedling)
- AT1G20270, 2-oxoglutarate (2OG) and Fe(II)-dependent oxygenase superfamily protein: ChIP-seq (seedling)
- AT1G20320, Haloacid dehalogenase-like hydrolase (HAD) superfamily protein: ChIP-seq (seedling)
- TIM17-1 (AT1G20350), translocase inner membrane subunit 17-1: ChIP-seq (seedling)
- AT1G20490, AMP-dependent synthetase and ligase family protein: ChIP-seq (seedling)
- OPCL1 (AT1G20510), OPC-8:0 CoA ligase1: ChIP-seq (seedling)
- AT1G20515, ncRNA: ChIP-seq (seedling)
- CDKB2;2 (AT1G20930), cyclin-dependent kinase B2;2: ChIP-seq (seedling)
- EMB1968 (AT1G21690), ATPase family associated with various cellular activities (AAA): ChIP-seq (seedling)
- ZYP1a (AT1G22260), Myosin heavy chain-related protein: ChIP-seq (seedling)
- AT1G22520, MICOS complex subunit Mic10-like protein (DUF543): ChIP-seq (seedling)
- AT1G23149: ChIP-seq (seedling)
- AT1G23150, uncharacterized protein: ChIP-seq (seedling)
- AT1G23201, GCK domain protein: ChIP-seq (seedling)
- GAMMA-ADAPTIN 1 (AT1G23900), gamma-adaptin 1: ChIP-seq (seedling)
- AT1G25375, Metallo-hydrolase/oxidoreductase superfamily protein: ChIP-seq (seedling)
- CLE43 (AT1G25425), CLAVATA3/ESR-RELATED 43: ChIP-seq (seedling)
- AT1G26420, FAD-binding Berberine family protein: ChIP-seq (seedling)
- AT1G26430, tRNA-Asn: ChIP-seq (seedling)
- GRF12 (AT1G26480), general regulatory factor 12: ChIP-seq (seedling)
- AT1G26500, Pentatricopeptide repeat (PPR) superfamily protein: ChIP-seq (seedling)
- FBR12 (AT1G26630), Eukaryotic translation initiation factor 5A-1 (eIF-5A 1) protein: ChIP-seq (seedling)
- AT1G26900, Pentatricopeptide repeat (PPR) superfamily protein: ChIP-seq (seedling)
- LTPG1 (AT1G27950), glycosylphosphatidylinositol-anchored lipid protein transfer 1: ChIP-seq (seedling)
- NTF2B (AT1G27970), nuclear transport factor 2B: ChIP-seq (seedling)
- ATJ1 (AT1G28210), DNAJ heat shock family protein: ChIP-seq (seedling)
- NSL1 (AT1G28380), MAC/Perforin domain-containing protein: ChIP-seq (seedling)
- GRX480 (AT1G28480), Thioredoxin superfamily protein: ChIP-seq (seedling)
- AT1G28570, SGNH hydrolase-type esterase superfamily protein: ChIP-seq (seedling)
- AT1G28640, GDSL-like Lipase/Acylhydrolase superfamily protein: ChIP-seq (seedling)
- AT1G29025, Calcium-binding EF-hand family protein: ChIP-seq (seedling)
- AT1G29179, cysteine/histidine-rich C1 domain protein: ChIP-seq (seedling)
- UNE1 (AT1G29300), intracellular protein transporter, putative (DUF641): ChIP-seq (seedling)
- AT1G29420, SAUR-like auxin-responsive protein family: ChIP-seq (seedling)
- AT1G29460, SAUR-like auxin-responsive protein family: ChIP-seq (seedling)
- AT1G29465, uncharacterized protein: ChIP-seq (seedling)
- AT1G29820, Magnesium transporter CorA-like family protein: ChIP-seq (seedling)
- AT1G29880, glycyl-tRNA synthetase / glycine-tRNA ligase: ChIP-seq (seedling)
- AT1G30190, cotton fiber protein: ChIP-seq (seedling)
- AT1G30660, nucleic acid binding protein: ChIP-seq (seedling)
- AT1G30680, toprim domain-containing protein: ChIP-seq (seedling)
- AT1G30700, FAD-binding Berberine family protein: ChIP-seq (seedling)
- AT1G31440, SH3 domain-containing protein: ChIP-seq (seedling)
- AT1G31750, proline-rich family protein: ChIP-seq (seedling)
- PUT1 (AT1G31820), Amino acid permease family protein: ChIP-seq (seedling)
- MKK10 (AT1G32320), MAP kinase kinase 10: ChIP-seq (seedling)
- AT1G32760, Glutaredoxin family protein: ChIP-seq (seedling)
- AT1G33170, S-adenosyl-L-methionine-dependent methyltransferases superfamily protein: ChIP-seq (seedling)
- AT1G33480, RING/U-box superfamily protein: ChIP-seq (seedling)
- AT1G33500, tropomyosin: ChIP-seq (seedling)
- AT1G34640, peptidase: ChIP-seq (seedling)
- AT1G35220, FAM91 carboxy-terminus protein: ChIP-seq (seedling)
- AT1G35350, EXS (ERD1/XPR1/SYG1) family protein: ChIP-seq (seedling)
- ACC2 (AT1G36180), acetyl-CoA carboxylase 2: ChIP-seq (seedling)
- AT1G36390, Co-chaperone GrpE family protein: ChIP-seq (seedling)
- AT1G44050, Cysteine/Histidine-rich C1 domain family protein: ChIP-seq (seedling)
- AT1G44160, HSP40/DnaJ peptide-binding protein: ChIP-seq (seedling)
- AT1G44830, Integrase-type DNA-binding superfamily protein: ChIP-seq (seedling)
- AT1G45170, outer envelope pore 24B-like protein: ChIP-seq (seedling)
- WPP2 (AT1G47200), WPP domain protein 2: ChIP-seq (seedling)
- 5PTASE11 (AT1G47510), inositol polyphosphate 5-phosphatase 11: ChIP-seq (seedling)
- AT1G48195, Zinc finger C-x8-C-x5-C-x3-H type family protein: ChIP-seq (seedling)
- AT1G48430, Dihydroxyacetone kinase: ChIP-seq (seedling)
- AT1G49220, RING/U-box superfamily protein: ChIP-seq (seedling)
- AT1G49850, RING/U-box superfamily protein: ChIP-seq (seedling)
- AT1G49975, photosystem I reaction center subunit N: ChIP-seq (seedling)
- GDC1 (AT1G50900), Ankyrin repeat family protein: ChIP-seq (seedling)
- AT1G52100, Mannose-binding lectin superfamily protein: ChIP-seq (seedling)
- AT1G52200, PLAC8 family protein: ChIP-seq (seedling)
- LEA7 (AT1G52690), Late embryogenesis abundant protein (LEA) family protein: ChIP-seq (seedling)
- AT1G53450, epstein-barr nuclear antigen: ChIP-seq (seedling)
- PAE1 (AT1G53850), 20S proteasome alpha subunit E1: ChIP-seq (seedling)
- AT1G54010, GDSL-like Lipase/Acylhydrolase superfamily protein: ChIP-seq (seedling)
- AT1G55240, proteinase inhibitor I4, serpin (DUF716): ChIP-seq (seedling)
- SCL33 (AT1G55310), SC35-like splicing factor 33: ChIP-seq (seedling)
- AT1G55450, S-adenosyl-L-methionine-dependent methyltransferases superfamily protein: ChIP-seq (seedling)
- CPN60B (AT1G55490), chaperonin 60 beta: ChIP-seq (seedling)
- ECT4 (AT1G55500), evolutionarily conserved C-terminal region 4: ChIP-seq (seedling)
- AT1G56000, FAD/NAD(P)-binding oxidoreductase family protein: ChIP-seq (seedling)
- AT1G56040, HEAT/U-box protein: ChIP-seq (seedling)
- PBG1 (AT1G56450), 20S proteasome beta subunit G1: ChIP-seq (seedling)
- AT1G58590, ncRNA: ChIP-seq (seedling)
- MPK2 (AT1G59580), mitogen-activated protein kinase homolog 2: ChIP-seq (seedling)
- AT1G59960, NAD(P)-linked oxidoreductase superfamily protein: ChIP-seq (seedling)
- AT1G59970, Matrixin family protein: ChIP-seq (seedling)
- RECQ4B (AT1G60930), RECQ helicase L4B: ChIP-seq (seedling)
- PPR336 (AT1G61870), pentatricopeptide repeat 336: ChIP-seq (seedling)
- AT1G62030, Cysteine/Histidine-rich C1 domain family protein: ChIP-seq (seedling)
- AT1G62590, pentatricopeptide (PPR) repeat-containing protein: ChIP-seq (seedling)
- ASP4 (AT1G62800), aspartate aminotransferase 4: ChIP-seq (seedling)
- IMP4 (AT1G63780), Ribosomal RNA processing Brix domain protein: ChIP-seq (seedling)
- AT1G64020, Serine protease inhibitor (SERPIN) family protein: ChIP-seq (seedling)
- TOM7-2 (AT1G64220), translocase of outer membrane 7 kDa subunit 2: ChIP-seq (seedling)
- AT1G64625, Serine/threonine-protein kinase WNK (With No Lysine)-like protein: ChIP-seq (seedling)
- ENODL8 (AT1G64640), early nodulin-like protein 8: ChIP-seq (seedling)
- CYP89A2 (AT1G64900), cytochrome P450, family 89, subfamily A, polypeptide 2: ChIP-seq (seedling)
- XTH17 (AT1G65310), xyloglucan endotransglucosylase/hydrolase 17: ChIP-seq (seedling)
- ARI8 (AT1G65430), IBR domain-containing protein: ChIP-seq (seedling)
- LOX6 (AT1G67560), PLAT/LH2 domain-containing lipoxygenase family protein: ChIP-seq (seedling)
- AT1G67930, Golgi transport complex protein-like protein: ChIP-seq (seedling)
- bZIP (AT1G68880), basic leucine-zipper 8: ChIP-seq (seedling)
- AT1G69290, Pentatricopeptide repeat (PPR) superfamily protein: ChIP-seq (seedling)
- AT1G69710, Regulator of chromosome condensation (RCC1) family with FYVE zinc finger domain-containing protein: ChIP-seq (seedling)
- AOAT2 (AT1G70580), alanine-2-oxoglutarate aminotransferase 2: ChIP-seq (seedling)
- AT1G70600, Ribosomal protein L18e/L15 superfamily protein: ChIP-seq (seedling)
- AT1G71070, Core-2/I-branching beta-1,6-N-acetylglucosaminyltransferase family protein: ChIP-seq (seedling)
- AT1G72640, NAD(P)-binding Rossmann-fold superfamily protein: ChIP-seq (seedling)
- iqd8 (AT1G72670), IQ-domain 8: ChIP-seq (seedling)
- AT1G72855, ncRNA: ChIP-seq (seedling)
- AT1G73110, P-loop containing nucleoside triphosphate hydrolases superfamily protein: ChIP-seq (seedling)
- AT1G73570, HCP-like superfamily protein: ChIP-seq (seedling)
- MYB122 (AT1G74080), myb domain protein 122: ChIP-seq (seedling)
- SOT18 (AT1G74090), desulfo-glucosinolate sulfotransferase 18: ChIP-seq (seedling)
- AT1G74130, Rhomboid-related intramembrane serine protease family protein: ChIP-seq (seedling)
- NdhO (AT1G74880), NAD(P)H:plastoquinone dehydrogenase complex subunit O: ChIP-seq (seedling)
- AT1G75200, flavodoxin family protein / radical SAM domain-containing protein: ChIP-seq (seedling)
- AT1G75600, Histone superfamily protein: ChIP-seq (seedling)
- AT1G75880, SGNH hydrolase-type esterase superfamily protein: ChIP-seq (seedling)
- AT1G76020, Thioredoxin superfamily protein: ChIP-seq (seedling)
- AT1G76570, Chlorophyll A-B binding family protein: ChIP-seq (seedling)
- AT1G76630, Tetratricopeptide repeat (TPR)-like superfamily protein: ChIP-seq (seedling)
- COG0212 (AT1G76730), NagB/RpiA/CoA transferase-like superfamily protein: ChIP-seq (seedling)
- AT1G76740, uncharacterized protein: ChIP-seq (seedling)
- ADH1 (AT1G77120), alcohol dehydrogenase 1: ChIP-seq (seedling)
- AT1G77200, Integrase-type DNA-binding superfamily protein: ChIP-seq (seedling)
- CYCA1;2 (AT1G77390), CYCLIN A1;2: ChIP-seq (seedling)
- AT1G77405, Pentatricopeptide repeat (PPR) superfamily protein: ChIP-seq (seedling)
- BGAL16 (AT1G77410), beta-galactosidase 16: ChIP-seq (seedling)
- AT1G77550, tubulin-tyrosine ligase: ChIP-seq (seedling)
- KOM (AT1G77860), Rhomboid-related intramembrane serine protease family protein: ChIP-seq (seedling)
- AT1G77910, uncharacterized protein: ChIP-seq (seedling)
- AT1G78310, VQ motif-containing protein: ChIP-seq (seedling)
- TPS1 (AT1G78580), trehalose-6-phosphate synthase: ChIP-seq (seedling)
- AT1G78910, Pseudouridine synthase family protein: ChIP-seq (seedling)
- AT1G79390, centrosomal protein: ChIP-seq (seedling)
- NHX6 (AT1G79610), Na+/H+ antiporter 6: ChIP-seq (seedling)
- ENODL7 (AT1G79800), early nodulin-like protein 7: ChIP-seq (seedling)
- AT1G79950, RAD3-like DNA-binding helicase protein: ChIP-seq (seedling)
- PTAC17 (AT1G80480), plastid transcriptionally active 17: ChIP-seq (seedling)
- MGT1 (AT1G80900), magnesium transporter 1: ChIP-seq (seedling)
- AT1G80910, vacuolar fusion CCZ1-like protein (DUF1712): ChIP-seq (seedling)
- RPI2 (AT2G01290), ribose-5-phosphate isomerase 2: ChIP-seq (seedling)
- AT2G01410, NHL domain-containing protein: ChIP-seq (seedling)
- PAP7 (AT2G01880), purple acid phosphatase 7: ChIP-seq (seedling)
- AT2G02630, Cysteine/Histidine-rich C1 domain family protein: ChIP-seq (seedling)
- AT2G03550, alpha/beta-Hydrolases superfamily protein: ChIP-seq (seedling)
- AT2G03750, P-loop containing nucleoside triphosphate hydrolases superfamily protein: ChIP-seq (seedling)
- AT2G04080, MATE efflux family protein: ChIP-seq (seedling)
- LHCB2.2 (AT2G05070), photosystem II light harvesting complex protein 2.2: ChIP-seq (seedling)
- AT2G05185, uncharacterized protein: ChIP-seq (seedling)
- PGR5 (AT2G05620), proton gradient regulation 5: ChIP-seq (seedling)
- CALS5 (AT2G13680), callose synthase 5: ChIP-seq (seedling)
- SQN (AT2G15790), peptidyl-prolyl cis-trans isomerase / cyclophilin-40 (CYP40) / rotamase: ChIP-seq (seedling)
- AT2G15830, uncharacterized protein: ChIP-seq (seedling)
- TOC132 (AT2G16640), multimeric translocon complex in the outer envelope membrane 132: ChIP-seq (seedling)
- AT2G16660, Major facilitator superfamily protein: ChIP-seq (seedling)
- AT2G16710, Iron-sulfur cluster biosynthesis family protein: ChIP-seq (seedling)
- MSI2 (AT2G16780), Transducin family protein / WD-40 repeat family protein: ChIP-seq (seedling)
- EXL5 (AT2G17230), EXORDIUM like 5: ChIP-seq (seedling)
- ATSERAT3;1 (AT2G17640), Trimeric LpxA-like enzymes superfamily protein: ChIP-seq (seedling)
- AT2G17670, Tetratricopeptide repeat (TPR)-like superfamily protein: ChIP-seq (seedling)
- MSRA5 (AT2G18030), Peptide methionine sulfoxide reductase family protein: ChIP-seq (seedling)
- AT2G18210, uncharacterized protein: ChIP-seq (seedling)
- AT2G19130, S-locus lectin protein kinase family protein: ChIP-seq (seedling)
- AT2G19320, uncharacterized protein: ChIP-seq (seedling)
- AT2G19350, transmembrane protein (DUF872): ChIP-seq (seedling)
- AT2G19650, Cysteine/Histidine-rich C1 domain family protein: ChIP-seq (seedling)
- PRF5 (AT2G19770), profilin 5: ChIP-seq (seedling)
- AT2G20142, Toll-Interleukin-Resistance (TIR) domain family protein: ChIP-seq (seedling)
- ALE2 (AT2G20300), Protein kinase superfamily protein: ChIP-seq (seedling)
- EXPB1 (AT2G20750), expansin B1: ChIP-seq (seedling)
- AT2G20920, chaperone (DUF3353): ChIP-seq (seedling)
- TIM (AT2G21170), triosephosphate isomerase: ChIP-seq (seedling)
- AT2G21210, SAUR-like auxin-responsive protein family: ChIP-seq (seedling)
- AT2G21500, RING/U-box superfamily protein: ChIP-seq (seedling)
- SKIP6 (AT2G21950), SKP1 interacting partner 6: ChIP-seq (seedling)
- UBA1A (AT2G22090), RNA-binding (RRM/RBD/RNP motifs) family protein: ChIP-seq (seedling)
- AT2G22100, RNA-binding (RRM/RBD/RNP motifs) family protein: ChIP-seq (seedling)
- AT2G22120, RING/FYVE/PHD zinc finger superfamily protein: ChIP-seq (seedling)
- TPPE (AT2G22190), Haloacid dehalogenase-like hydrolase (HAD) superfamily protein: ChIP-seq (seedling)
- AT2G22230, Thioesterase superfamily protein: ChIP-seq (seedling)
- MIR405a (AT2G22668), ncRNA: ChIP-seq (seedling)
- AT2G22730, Major facilitator superfamily protein: ChIP-seq (seedling)
- scpl10 (AT2G23000), serine carboxypeptidase-like 10: ChIP-seq (seedling)
- SNRK2.9 (AT2G23030), SNF1-related protein kinase 2.9: ChIP-seq (seedling)
- AtMT4b (AT2G23240), Plant EC metallothionein-like protein, family 15: ChIP-seq (seedling)
- AT2G23370, cyclin delta-3: ChIP-seq (seedling)
- CLF (AT2G23380), SET domain-containing protein: ChIP-seq (seedling)
- MES7 (AT2G23560), methyl esterase 7: ChIP-seq (seedling)
- LYK4 (AT2G23770), protein kinase family protein / peptidoglycan-binding LysM domain-containing protein: ChIP-seq (seedling)
- AT2G24130, Leucine-rich receptor-like protein kinase family protein: ChIP-seq (seedling)
- AT2G24440, selenium binding protein: ChIP-seq (seedling)
- AT2G24860, DnaJ/Hsp40 cysteine-rich domain superfamily protein: ChIP-seq (seedling)
- AT2G25260, Hyp O-arabinosyltransferase-like protein: ChIP-seq (seedling)
- KCS10 (AT2G26250), 3-ketoacyl-CoA synthase 10: ChIP-seq (seedling)
- AT2G26500, cytochrome b6f complex subunit (petM): ChIP-seq (seedling)
- AT2G26690, Major facilitator superfamily protein: ChIP-seq (seedling)
- SCAB1 (AT2G26770), plectin-like protein: ChIP-seq (seedling)
- CYP705A8 (AT2G27000), cytochrome P450, family 705, subfamily A, polypeptide 8: ChIP-seq (seedling)
- CYP705A9 (AT2G27010), cytochrome P450, family 705, subfamily A, polypeptide 9: ChIP-seq (seedling)
- AT2G27590, S-adenosyl-L-methionine-dependent methyltransferases superfamily protein: ChIP-seq (seedling)
- AT2G28330, uncharacterized protein: ChIP-seq (seedling)
- AT2G28460, Cysteine/Histidine-rich C1 domain family protein: ChIP-seq (seedling)
- HAI3 (AT2G29380), highly ABA-induced PP2C protein 3: ChIP-seq (seedling)
- GSTU1 (AT2G29490), glutathione S-transferase TAU 1: ChIP-seq (seedling)
- CTF2B (AT2G29720), FAD/NAD(P)-binding oxidoreductase family protein: ChIP-seq (seedling)
- AT2G30060, Pleckstrin homology (PH) domain superfamily protein: ChIP-seq (seedling)
- AT2G30460, Nucleotide/sugar transporter family protein: ChIP-seq (seedling)
- PSBP-2 (AT2G30790), photosystem II subunit P-2: ChIP-seq (seedling)
- SWAP70 (AT2G30880), Pleckstrin homology (PH) domain-containing protein: ChIP-seq (seedling)
- AT2G30945, ncRNA: ChIP-seq (seedling)
- TCP10 (AT2G31070), TCP domain protein 10: ChIP-seq (seedling)
- MYB14 (AT2G31180), myb domain protein 14: ChIP-seq (seedling)
- AT2G31985, lipoprotein (DUF1264): ChIP-seq (seedling)
- AT2G32200, cysteine-rich/transmembrane domain A-like protein: ChIP-seq (seedling)
- EMB2795 (AT2G32590), condensin complex subunit: ChIP-seq (seedling)
- AT2G32650, RmlC-like cupins superfamily protein: ChIP-seq (seedling)
- AT2G33520, cysteine-rich/transmembrane domain protein A: ChIP-seq (seedling)
- AT2G33845, Nucleic acid-binding, OB-fold-like protein: ChIP-seq (seedling)
- AT2G33847, uncharacterized protein: ChIP-seq (seedling)
- AT2G34620, Mitochondrial transcription termination factor family protein: ChIP-seq (seedling)
- AT2G34930, disease resistance family protein / LRR family protein: ChIP-seq (seedling)
- AT2G35040, AICARFT/IMPCHase bienzyme family protein: ChIP-seq (seedling)
- AT2G35050, kinase superfamily with octicosapeptide/Phox/Bem1p domain-containing protein: ChIP-seq (seedling)
- AT2G35360, ubiquitin family protein: ChIP-seq (seedling)
- GDCH (AT2G35370), glycine decarboxylase complex H: ChIP-seq (seedling)
- UBQ7 (AT2G35635), ubiquitin 7: ChIP-seq (seedling)
- AT2G35640, Homeodomain-like superfamily protein: ChIP-seq (seedling)
- AT2G35790, uncharacterized protein: ChIP-seq (seedling)
- AT2G36160, Ribosomal protein S11 family protein: ChIP-seq (seedling)
- AT2G36500, CBS / octicosapeptide/Phox/Bemp1 (PB1) domains-containing protein: ChIP-seq (seedling)
- AT2G36770, UDP-Glycosyltransferase superfamily protein: ChIP-seq (seedling)
- AT2G36810, ARM repeat superfamily protein: ChIP-seq (seedling)
- RAX2 (AT2G36890), Duplicated homeodomain-like superfamily protein: ChIP-seq (seedling)
- AT2G36940: ChIP-seq (seedling)
- AT2G37290, Ypt/Rab-GAP domain of gyp1p superfamily protein: ChIP-seq (seedling)
- AT2G37700, Fatty acid hydroxylase superfamily: ChIP-seq (seedling)
- PECT1 (AT2G38670), phosphorylethanolamine cytidylyltransferase 1: ChIP-seq (seedling)
- AT2G38790, uncharacterized protein: ChIP-seq (seedling)
- AT2G38823, uncharacterized protein: ChIP-seq (seedling)
- AT2G38950, Transcription factor jumonji (jmj) family protein / zinc finger (C5HC2 type) family protein: ChIP-seq (seedling)
- ERO2 (AT2G38960), endoplasmic reticulum oxidoreductins 2: ChIP-seq (seedling)
- AT2G39280, Ypt/Rab-GAP domain of gyp1p superfamily protein: ChIP-seq (seedling)
- PGP1 (AT2G39290), phosphatidylglycerolphosphate synthase 1: ChIP-seq (seedling)
- AT2G39580, zinc finger C3H1 domain protein: ChIP-seq (seedling)
- HOS1 (AT2G39810), ubiquitin-protein ligase: ChIP-seq (seedling)
- MYB25 (AT2G39880), myb domain protein 25: ChIP-seq (seedling)
- CLC2 (AT2G40060), Clathrin light chain protein: ChIP-seq (seedling)
- ETG1 (AT2G40550), E2F target protein 1 (ETG1): ChIP-seq (seedling)
- ATG18C (AT2G40810), autophagy-like protein: ChIP-seq (seedling)
- AT2G42560, late embryogenesis abundant domain-containing protein / LEA domain-containing protein: ChIP-seq (seedling)
- AT2G43030, Ribosomal protein L3 family protein: ChIP-seq (seedling)
- AT2G43140, basic helix-loop-helix (bHLH) DNA-binding superfamily protein: ChIP-seq (seedling)
- UGT74F2 (AT2G43820), UDP-glucosyltransferase 74F2: ChIP-seq (seedling)
- AT2G44380, Cysteine/Histidine-rich C1 domain family protein: ChIP-seq (seedling)
- AT2G44510, CDK inhibitor P21 binding protein: ChIP-seq (seedling)
- AT2G44525, NADH dehydrogenase ubiquinone 1 alpha subcomplex assembly factor-like protein (DUF498/DUF598): ChIP-seq (seedling)
- EMB2766 (AT2G45000), structural constituent of nuclear pore: ChIP-seq (seedling)
- SSE1 (AT2G45690), shrunken seed protein (SSE1): ChIP-seq (seedling)
- CNGC12 (AT2G46450), cyclic nucleotide-gated channel 12: ChIP-seq (seedling)
- NST1 (AT2G46770), NAC (No Apical Meristem) domain transcriptional regulator superfamily protein: ChIP-seq (seedling)
- AT2G46850, Protein kinase superfamily protein: ChIP-seq (seedling)
- AT2G47090, zinc ion binding/nucleic acid binding protein: ChIP-seq (seedling)
- UBQ6 (AT2G47110), ubiquitin 6: ChIP-seq (seedling)
- DUF6 (AT2G47230), agenet domain protein (DOMAIN OF UNKNOWN FUNCTION 724 6): ChIP-seq (seedling)
- AT2G47500, P-loop nucleoside triphosphate hydrolases superfamily protein with CH (Calponin Homology) domain-containing protein: ChIP-seq (seedling)
- AT2G47830, Cation efflux family protein: ChIP-seq (seedling)
- AT3G01160, pre-rRNA-processing ESF1-like protein: ChIP-seq (seedling)
- CFM2 (AT3G01370), CRM family member 2: ChIP-seq (seedling)
- AT3G01380, sulfatase and phosphatidylinositolglycan class N domain-containing protein: ChIP-seq (seedling)
- AT3G01660, S-adenosyl-L-methionine-dependent methyltransferases superfamily protein: ChIP-seq (seedling)
- AT3G02065, P-loop containing nucleoside triphosphate hydrolases superfamily protein: ChIP-seq (seedling)
- COBL1 (AT3G02210), COBRA-like protein 1 precursor: ChIP-seq (seedling)
- AT3G02510, Regulator of chromosome condensation (RCC1) family protein: ChIP-seq (seedling)
- AT3G02630, Plant stearoyl-acyl-carrier-protein desaturase family protein: ChIP-seq (seedling)
- AT3G02710, ARM repeat superfamily protein: ChIP-seq (seedling)
- AT3G02810, Protein kinase superfamily protein: ChIP-seq (seedling)
- AT3G02820, zinc knuckle (CCHC-type) family protein: ChIP-seq (seedling)
- ZFN1 (AT3G02830), zinc finger protein 1: ChIP-seq (seedling)
- VTC4 (AT3G02870), Inositol monophosphatase family protein: ChIP-seq (seedling)
- AT3G03060, P-loop containing nucleoside triphosphate hydrolases superfamily protein: ChIP-seq (seedling)
- AT3G03130, lisH domain-like protein: ChIP-seq (seedling)
- DEG7 (AT3G03380), DegP protease 7: ChIP-seq (seedling)
- AT3G03560, uncharacterized protein: ChIP-seq (seedling)
- AT3G03570, signal transducer, putative (DUF3550/UPF0682): ChIP-seq (seedling)
- SUVR4 (AT3G04380), SET-domain containing protein lysine methyltransferase family protein: ChIP-seq (seedling)
- NEK2 (AT3G04810), NIMA-related kinase 2: ChIP-seq (seedling)
- DRT102 (AT3G04880), DNA-damage-repair/toleration protein (DRT102): ChIP-seq (seedling)
- AT3G05130, paramyosin-like protein: ChIP-seq (seedling)
- AT3G05180, GDSL-like Lipase/Acylhydrolase superfamily protein: ChIP-seq (seedling)
- AT3G05260, NAD(P)-binding Rossmann-fold superfamily protein: ChIP-seq (seedling)
- AT3G05935, uncharacterized protein: ChIP-seq (seedling)
- NP3 (AT3G06030), NPK1-related protein kinase 3: ChIP-seq (seedling)
- NIP7;1 (AT3G06100), NOD26-like intrinsic protein 7;1: ChIP-seq (seedling)
- AT3G06570, Galactose oxidase/kelch repeat superfamily protein: ChIP-seq (seedling)
- AT3G07000, Cysteine/Histidine-rich C1 domain family protein: ChIP-seq (seedling)
- emb1974 (AT3G07060), NHL domain-containing protein: ChIP-seq (seedling)
- AT3G07180, GPI transamidase component PIG-S-like protein: ChIP-seq (seedling)
- AT3G07590, Small nuclear ribonucleoprotein family protein: ChIP-seq (seedling)
- AT3G07950, rhomboid protein-like protein: ChIP-seq (seedling)
- AT3G08650, ZIP metal ion transporter family: ChIP-seq (seedling)
- AT3G08840, D-alanine-D-alanine ligase family: ChIP-seq (seedling)
- AT3G09030, BTB/POZ domain-containing protein: ChIP-seq (seedling)
- AT3G09320, DHHC-type zinc finger family protein: ChIP-seq (seedling)
- Fes1A (AT3G09350): ChIP-seq (seedling)
- AT3G09490, Tetratricopeptide repeat (TPR)-like superfamily protein: ChIP-seq (seedling)
- APX2 (AT3G09640), ascorbate peroxidase 2: ChIP-seq (seedling)
- MCM8 (AT3G09660), minichromosome maintenance 8: ChIP-seq (seedling)
- AT3G09720, P-loop containing nucleoside triphosphate hydrolases superfamily protein: ChIP-seq (seedling)
- AT3G09730, POLAR LOCALIZATION DURING ASYMMETRIC DIVISION AND protein: ChIP-seq (seedling)
- MEE67 (AT3G10110), Mitochondrial import inner membrane translocase subunit Tim17/Tim22/Tim23 family protein: ChIP-seq (seedling)
- PAL4 (AT3G10340), phenylalanine ammonia-lyase 4: ChIP-seq (seedling)
- ELO1 (AT3G11220), Paxneb protein-like protein: ChIP-seq (seedling)
- AT3G11640, uncharacterized protein: ChIP-seq (seedling)
- AT3G11773, Thioredoxin superfamily protein: ChIP-seq (seedling)
- HST (AT3G11945), homogentisate prenyltransferase: ChIP-seq (seedling)
- TBL1 (AT3G12060), trichome birefringence-like protein (DUF828): ChIP-seq (seedling)
- AT3G12350, F-box family protein: ChIP-seq (seedling)
- SDRB (AT3G12800), short-chain dehydrogenase-reductase B: ChIP-seq (seedling)
- AT3G12830, SAUR-like auxin-responsive protein family: ChIP-seq (seedling)
- AT3G12870, uncharacterized protein: ChIP-seq (seedling)
- AT3G12880, Plant invertase/pectin methylesterase inhibitor superfamily protein: ChIP-seq (seedling)
- AT3G12955, SAUR-like auxin-responsive protein family: ChIP-seq (seedling)
- SMP1 (AT3G12960), seed maturation protein: ChIP-seq (seedling)
- AT3G13130, uncharacterized protein: ChIP-seq (seedling)
- ATSPO11-1 (AT3G13170), Spo11/DNA topoisomerase VI, subunit A protein: ChIP-seq (seedling)
- AT3G13480, nuclear polyadenylated RNA-binding protein: ChIP-seq (seedling)
- AT3G13940, DNA binding / DNA-directed RNA polymerase: ChIP-seq (seedling)
- AT3G14140, 2-oxoglutarate-dependent dioxygenase family protein: ChIP-seq (seedling)
- AT3G14750, structural maintenance of chromosomes domain protein: ChIP-seq (seedling)
- AT3G14860, NHL domain-containing protein: ChIP-seq (seedling)
- AT3G15010, RNA-binding (RRM/RBD/RNP motifs) family protein: ChIP-seq (seedling)
- PIFI (AT3G15840), post-illumination chlorophyll fluorescence increase: ChIP-seq (seedling)
- FAD5 (AT3G15850), fatty acid desaturase 5: ChIP-seq (seedling)
- PBP1 (AT3G16420), pinoid-binding protein 1: ChIP-seq (seedling)
- AT3G16565, threonyl and alanyl tRNA synthetase second additional domain-containing protein: ChIP-seq (seedling)
- CNBT1 (AT3G17700), cyclic nucleotide-binding transporter 1: ChIP-seq (seedling)
- GAD5 (AT3G17760), glutamate decarboxylase 5: ChIP-seq (seedling)
- AT3G18320, F-box and associated interaction domains-containing protein: ChIP-seq (seedling)
- AT3G18360, VQ motif-containing protein: ChIP-seq (seedling)
- AT3G18362, ncRNA: ChIP-seq (seedling)
- AT3G18640, Zinc finger C-x8-C-x5-C-x3-H type family protein: ChIP-seq (seedling)
- bHLH121 (AT3G19860), basic helix-loop-helix (bHLH) DNA-binding superfamily protein: ChIP-seq (seedling)
- CYP705A19 (AT3G20100), cytochrome P450, family 705, subfamily A, polypeptide 19: ChIP-seq (seedling)
- CYP705A22 (AT3G20130), cytochrome P450, family 705, subfamily A, polypeptide 22: ChIP-seq (seedling)
- AT3G20260, DUF1666 family protein (DUF1666): ChIP-seq (seedling)
- EHD1 (AT3G20290), EPS15 homology domain 1: ChIP-seq (seedling)
- NDR1 (AT3G20600), Late embryogenesis abundant (LEA) hydroxyproline-rich glycoprotein family: ChIP-seq (seedling)
- AT3G20870, ZIP metal ion transporter family: ChIP-seq (seedling)
- BBX32 (AT3G21150), B-box 32: ChIP-seq (seedling)
- UBP7 (AT3G21280), ubiquitin carboxyl-terminal hydrolase: ChIP-seq (seedling)
- CERK1 (AT3G21630), chitin elicitor receptor kinase 1: ChIP-seq (seedling)
- ICL (AT3G21720), isocitrate lyase: ChIP-seq (seedling)
- HYR1 (AT3G21760), UDP-Glycosyltransferase superfamily protein: ChIP-seq (seedling)
- AT3G22260, Cysteine proteinases superfamily protein: ChIP-seq (seedling)
- ATECP31 (AT3G22500), Seed maturation protein: ChIP-seq (seedling)
- AT3G22510, Pre-rRNA-processing protein TSR2, conserved region: ChIP-seq (seedling)
- AT3G22570, Bifunctional inhibitor/lipid-transfer protein/seed storage 2S albumin superfamily protein: ChIP-seq (seedling)
- SOL1 (AT3G22760), Tesmin/TSO1-like CXC domain-containing protein: ChIP-seq (seedling)
- DMC1 (AT3G22880), DNA repair (Rad51) family protein: ChIP-seq (seedling)

Regulon: ABF3 regulon
Regulator gene: AT4G34000, abscisic acid responsive elements-binding factor 3
